Kinetic measurements of one enzymatic reaction
Streptomyces cattleya: fluoroacetaldehyde dehydrogenase (EC 1.2.1.69), SCAT_0945 (F8JX40). Source: Isolation of an aldehyde dehydrogenase involved in the oxidation of fluoroacetaldehyde to fluoroacetate in Streptomyces cattleya (PMID 11571203).
  - forward direction; rate law Michaelis-Menten; pH 9, 25 °C; concentration(Fluoroacetaldehyde) 1.25e-05 to 0.00025 M, Km(Fluoroacetaldehyde) 8e-05 M, concentration(NAD+) 0.001 M, Vmax 2.383e-06 katal g^-1

Reaction: NAD+ + H2O + Fluoroacetaldehyde <-> NADH + H+ + Fluoroacetate (SABIO-RK)